Pathway figure: Intracellular vesicular trafficking pathways
Paper: Lysosomal Fusion Dysfunction as a Unifying Hypothesis for Alzheimer's Disease Pathology. Kristen E. Funk, et al. Int J Alzheimers Dis. 2012;2012:752894. PMC3437286, F1

Caption: Intracellular vesicular trafficking pathways. Endocytosed surface proteins, such as APP, are delivered to the endosomal system by internalization. Internalized membrane proteins can be sorted into intralumenal vesicles of the MVB by sequential activity of ESCRTs 0, I, II, and III or delivered to the extracellular environment by the recycling endosome. Mature MVBs fuse with either the autophagosome of the autophagic pathway to form the amphisome or directly with the lysosome, which donates degradative hydrolases, creating the autolysosome where complete degradation of the sequestered material occurs. Alternatively, the multivesicular body can fuse with the plasma membrane, resulting in the exosomal secretion of the intralumenal vesicles and their internalized cargo.
